Ortholog: DeoR family transcriptional regulator, myo-inositol catabolism operon repressor
KEGG ortholog K06608
Symbol: iolR

## Genes in model organisms
* Bacillus subtilis subsp. subtilis 168: iolR
